Organism: Culex quinquefasciatus (Southern house mosquito) (Culex pungens)

Member: tRNA (guanine-N(7)-)-methyltransferase, gene CPIJ009694, UniProt B0WSB8, EC 2.1.1.33
  guanosine(46) in tRNA + S-adenosyl-L-methionine = N(7)-methylguanosine(46) in tRNA + S-adenosyl-L-homocysteine [RHEA:42708]
  Location: Nucleus
  Evidence for the pathway: by sequence model
Member: tRNA (guanine-N(7)-)-methyltransferase non-catalytic subunit wuho, gene wuho, UniProt B0W8M5
  Location: Nucleus
  Function: Required for the formation of N(7)-methylguanine at position 46 (m7G46) in tRNA. In the complex, it is required to stabilize and induce conformational changes of the catalytic subunit.
  Evidence for the pathway: by sequence model

Pathway: N(7)-methylguanine-tRNA biosynthesis (trna modification) in Culex quinquefasciatus (Southern house mosquito) (Culex pungens).
